EC 1.1.1.178: 3-hydroxy-2-methylbutyryl-CoA dehydrogenase

Other names: 2-methyl-3-hydroxybutyryl-CoA dehydrogenase
Class: Oxidoreductases (EC 1.-.-.-) > Acting on the CH-OH group of donors (EC 1.1.-.-) > With NAD(+) or NADP(+) as acceptor (EC 1.1.1.-)
Reaction catalysed:
- (2S,3S)-3-hydroxy-2-methylbutanoyl-CoA + NAD(+) = 2-methyl-3-oxobutanoyl-CoA + NADH + H(+)
Rhea reactions: (2S,3S)-3-hydroxy-2-methylbutanoyl-CoA + NAD(+) = 2-methyl-3-oxobutanoyl-CoA + NADH + H(+) (RHEA:13281)
Comments:
- Also acts, more slowly, on (2S,3S)-2-hydroxy-3-methylpentanoyl-CoA.
Pathways recorded on its proteins:
- Amino-acid degradation; L-isoleucine degradation (4)
- Lipid metabolism; fatty acid beta-oxidation (4)
- Steroid metabolism (4)
- Lipid metabolism; bile acid biosynthesis (4)

Swiss-Prot proteins (4 in 4 organisms):
- Bos taurus (Bovine): HSD17B10 (O02691)
- Homo sapiens (Human): HSD17B10 (Q99714)
- Mus musculus (Mouse): Hsd17b10 (O08756)
- Rattus norvegicus (Rat): Hsd17b10 (O70351)
